Text mining of the figure suggests these Homo sapiens genes: CTNNB1, RHO, CDH1

Caption: Bending or activation of the cilia results in maintaining cytosolic calcium (Ca2+), followed by activation of inversin. Calcium and inversin function as the molecular switches for Wnt signaling pathways. The Wnt canonical pathway involves β-catenin. Both β-catenin and E-cadherin regulate cell differentiation and proliferation. The Wnt non-canonical pathway involves small GTPase rho and JNK, both of which play an important role in planar cell polarity.
Paper: Calcium-mediated mechanisms of cystic expansion. Shakila Abdul-Majeed, et al. Biochim Biophys Acta. ;1812(10):1281-1290. PMC3043160, F4
Pathway figure: Calcium-mediated mechanisms of cystic expansion
